Kinetic measurements of one enzymatic reaction
Medicago truncatula: isoflavone 2'-hydroxylase (EC 1.14.14.90), CYP81E7 (Q6WNR0). Source: Regiospecific hydroxylation of isoflavones by cytochrome p450 81E enzymes from Medicago truncatula (PMID 14617078).
  - forward direction; rate law Michaelis-Menten; recombinant; pH 8, 25 °C; Km(Biochanin A) 5.1e-05 M, concentration(NADPH) 0.002 M, kcat 0.033 s^-1, concentration(Biochanin A) 0 to 4e-05 M, concentration(unknown compound) 4e-11 to 7e-11 mol

Reaction: H+ + NADPH + O2 + Biochanin A <-> H2O + NADP+ + 2'-Hydroxybiochanin A (SABIO-RK)